Organism: Desulfovibrio vulgaris str. Miyazaki F
Source: RegPrecise 3
Regulator type: Transcription factor
Size: 5 genes in 1 operons
Method: comparative genomics reconstruction; positions are relative to the first gene's start codon

Regulated operons:
- DvMF_2165-acrA-acrB-oprM-DvMF_2161. Site: GGTTCAAACAATGATTGAATT at -70 (score 7). Genes: DvMF_2165: Transcriptional regulator, TetR family; acrA (DvMF_2164): efflux transporter, RND family, MFP subunit; acrB (DvMF_2163): RND efflux system, inner membrane transporter CmeB; oprM (DvMF_2162): RND efflux system, outer membrane lipoprotein, NodT family; DvMF_2161: Transcriptional regulator, MarR family.

Regulon: DVU0057 regulon
Regulator family: TetR
Regulator locus tag: DvMF_2165
Regulog: DVU0057 - Desulfovibrionales
